# The PTS Mannose-Fructose-Sorbose (Man) Family (TC 4.A.6)

Transporter Classification Database family. Class 4: Group Translocators; subclass 4.A: Phosphotransfer-driven Group Translocators. 35 transport systems.

4.A.6.1.1  The mannose (glucose, 2-deoxyglucose, glucosamine, N-acetylglucosamine, N-acetylmannosamine, mannosamine and fructose) PTS porter/group translocator, ManXYZ (Rephaeli and Saier 1980; Plumbridge 2015). Catalyzes xylose facilitated diffusion in lactobacilli. The order of D-sugar substrate affinities is: glucose > mannose > 2-deoxyglucose > N-acetylglucosamine > glucosamine > N-acetylmannosamine > mannosamine > fructose (Rephaeli and Saier 1980). The mechanism appears to be rapid equilibrium, random, bi-bi sequential (Rephaeli and Saier 1980). L-sugars are not transported. This system is allostericallly inhibited by a complex of DicB (62 aas, P09557) and MinC (231 aas, P18186) (Jeckelmann and Erni 2020). At the transcriptional level, the manXYZ operon is regulated by the Mlc transcriptional regulator, and at the translational level it is regulated by the DicF small RNA that is complementary to manXYZ (Jeckelmann and Erni 2020). The 3-d structure of the IIC/IID complex revealed that the N- and C-terminal halves form the transport and scaffold domains, respectively (Liu et al. 2019). Two 3-helix bundles are mixed by an intersubunit helix swap yielding tight intersubunit contacts with a novel fold. An "elevator" mechanism has been proposed in which the transport domain moves vertically or rotates relative to a stationary scaffold domain, where both the transport and scaffold domains consist of α-helices of both the IIC aqnd IID domains. Only the IIC and IID proteins, not hte IIAB protein are required for lambda phage infectivity (Esquinas-Rychen and Erni 2001).
  Example: Mannose IIAB-IIC-IID (ManXYZ) complex of E. coli [Proteobacteria]
  Substrates: D-glucosamine, 2-amino-2-deoxy-D-glucopyranose, aldehydo-D-mannosamine, D-glucopyranose, D-mannopyranose, keto-D-fructose
  Proteins: manX (P69797) - PTS system mannose-specific EIIAB component - Escherichia coli (strain K12); manY (P69801) - PTS system mannose-specific EIIC component - Escherichia coli (strain K12); manZ (P69805) - PTS system mannose-specific EIID component - Escherichia coli (strain K12)
  Structures: 1PDO, 1VRC, 1VSQ, 2JZH, 2JZN, 2JZO, 6K1H
  PMIDs: 2951378, 9097040, 9278503, 16738553, 9298646, 16079137, 18723842, 8676384, 8131846, 9074635, 8774730, 7811395, 15919996
  Pfam: PF03610, PF03830, PF03609, PF03613

4.A.6.1.2  Fructose group translocator, LevDEFG (Martin-Verstraete et al. 1995; Stülke et al. 1995; Seip et al. 1997; Charrier et al. 1997).
  Example: Fructose IIA-IIB-IIC-IID complex of Bacillus subtilis LevD (IIA), 146 aas, P26379 LevE (IIB), 163 aas, P26380 LevF (IIC), 268 aas, 7 TMSs, P26381 LevG (IID), 275 aas, 5 - 7 putative TMSs [Bacteria]
  Substrates: fructose
  Proteins: levD (P26379) - PTS system fructose-specific EIIA component - Bacillus subtilis (strain 168) - 1 TMS - Cytoplasm; levE (P26380) - PTS system fructose-specific EIIB component - Bacillus subtilis (strain 168) - Cytoplasm; levF (P26381) - Fructose permease IIC component - Bacillus subtilis (strain 168); levG (P26382) - Fructose permease IID component - Bacillus subtilis (strain 168) - 7 TMS - Cell membrane / Multi-pass membrane protein
  Structures: 1BLE
  PMIDs: 2117666, 9141695, 9384377, 9551099
  Pfam: PF03610, PF03830, PF03609, PF03613

4.A.6.1.3  Sorbose porter (Wehmeier et al. 1995). It also supports mannose transport and phosphorylation. In E. coli, this system does not support lambda phage infection although the Bacillus subtilis ortholog does (Martin-Verstraete et al. 1996).
  Example: Sorbose IIA-IIB-IIC-IID complex of Klebsiella pneumoniae [Bacteria]
  Substrates: sorbose
  Proteins: sorF (P37080) - PTS system sorbose-specific EIIA component - Klebsiella pneumoniae - Cytoplasm; sorB (P37081) - PTS system sorbose-specific EIIB component - Klebsiella pneumoniae - Cytoplasm; sorA (P37082) - PTS system sorbose-specific EIIC component - Klebsiella pneumoniae; sorM (P37083) - PTS system sorbose-specific EIID component - Klebsiella pneumoniae - 6 TMS - Cell inner membrane / Multi-pass membrane protein
  Structures: 1NRZ
  PMIDs: 7947968, 7700234, 12662934
  Pfam: PF03610, PF03830, PF03609, PF03613

4.A.6.1.4  N-acetyl galactosamine (GalNAc or Aga) porter (used the same IIA protein (AgaF) as does 4.A.6.1.5) (Brinkkötter et al. 2000).
  Example: AgaVWEF complex (IIAga) of E. coli [Bacteria]
  Substrates: N-acetylgalactosamine
  Proteins: Q9KIQ2 - AgaE - Escherichia coli - 6 TMS; Q9KIQ3 - AgaW - Escherichia coli - 7 TMS; Q9KIQ4 - AgaV - Escherichia coli - Cell inner membrane / Single-pass membrane protein
  PMIDs: 10931310
  Pfam: PF03830, PF03609, PF03613

4.A.6.1.5  Galactosamine (GalN or Gam) porter (used the same IIA protein (AgaF) as does 4.A.6.1.4) (Brinkkötter et al. 2000).
  Example: AgaBCDF complex (IIGam) of E. coli [Bacteria]
  Substrates: 2-amino-2-deoxy-D-galactopyranose
  Proteins: agaB (P42909) - N-acetylgalactosamine-specific phosphotransferase enzyme IIB component 1 - Escherichia coli (strain K12) - Cytoplasm; agaD (P42911) - N-acetylgalactosamine permease IID component - Escherichia coli (strain K12) - 7 TMS - Cell inner membrane / Multi-pass membrane protein; Q9KIP7 - AgaC - Escherichia coli - 7 TMS
  PMIDs: 10931310, 9278503, 16738553, 8932697, 15919996
  Pfam: PF03830, PF03609, PF03613

4.A.6.1.6  Glucose porter, ManLMN (Yebra et al., 2006)
  Example: BacteriaManLMN of Lactobacillus casei ManL (IIAB) (AAY63962) ManM (IIC) (AAY63963) ManN (IID) (AAY63964)
  Substrates: glucose
  Proteins: Q2QKM2 - ManN aka EIID - Lacticaseibacillus casei; Q2QKM3 - ManM aka EIIC - Lacticaseibacillus casei; Q2QKM4 - ManL aka EIIAB - Lacticaseibacillus casei
  PMIDs: 16385119
  Pfam: PF03610, PF03830, PF03609, PF03613

4.A.6.1.7  The glucose/mannose/2-deoxyglucose/fructose phosphotransferase systems (phosphorylates without transport), ManLMN (Cochu et al., 2003)BacteriaManLMN of Streptococcus thermophilus ManL (IIAB) (Q5M5W6) ManM (IIC) (Q5M5W7) ManN (IID) (Q5M5W8)
  Substrates: UDP-2-deoxyglucose, glucose, mannose, fructose
  Proteins: H0506_RS01745 (Q5M5W6) - ManL - Streptococcus thermophilus; H0506_RS01740 (Q5M5W7) - ManM - Streptococcus thermophilus; H0506_RS01735 (Q5M5W8) - ManN - Streptococcus thermophilus
  PMIDs: 15543133
  Pfam: PF03613, PF03609, PF03610, PF03830

4.A.6.1.8  The gluconate PTS uptake system. IIAGnt and IIBGnt form a high affinity 2:2 heterotetrameric complex (Brockmeier et al., 2009; Reinelt et al., 2009).
  Example: The PTS gluconate uptake system of Enterococcus faecalis IIAGnt (Q82ZC8) IIBGnt (Q82ZC7) IICGnt (Q82ZC5) IIDGnt (Q82ZC6) [Bacteria]
  Substrates: gluconate
  Proteins: Q82ZC5 - PTS system, IIC component - Enterococcus faecalis; Q82ZC6 - PTS system, IID component - Enterococcus faecalis - 6 TMS; Q82ZC7 - PTS system, IIB component - Enterococcus faecalis; Q82ZC8 - PTS system, IIA component - Enterococcus faecalis
  Structures: 3IPR
  PMIDs: 12663927
  Pfam: PF03610, PF03830, PF03609, PF03613

4.A.6.1.9  The fucose PTS uptake transporter, IIA/IIB/IIC/IIDFuc (FcsABCD) (Manzoor et al. 2015). Expression in response to fucose is under the control of the FcsR transcriptional activator, and its DNA binding site has been identified (Manzoor et al. 2015).
  Example: FucTA, B, C, D (also called FcsABCD) of Streptococcus pneumoniae FucTA (IIA) (Q97N91) FucTB (IIB) (Q97N92) FucTC (IIC) (Q97N93) FucTD (IID) (Q97N94) [Firmicutes]
  Substrates: fucose
  Proteins: Q97N91 - PTS system, IIA component - streptococcus pneumoniae - Cell inner membrane / Multi-pass membrane protein; Q97N92 - PTS system, IIB component - streptococcus pneumoniae - Cell inner membrane / Multi-pass membrane protein; Q97N93 - PTS system, IIC component - streptococcus pneumoniae - 6 TMS - Cell inner membrane / Multi-pass membrane protein; Q97N94 - PTS system, IID component - streptococcus pneumoniae - 4 TMS - Cell inner membrane / Multi-pass membrane protein
  PMIDs: 11463916
  Pfam: PF03610, PF03830, PF03609, PF03613

4.A.6.1.10  The hexose (glucose and fructose demonstrated) PTS uptake system (Kim et al., 2011).
  Example: The hexose uptake system IIAB, IIC, IID of Oenococcus oeni IIABhex (C) (Q04GK1) IIChex (M) (Q04GK0) IIDhex (M) (Q04GJ9) [Bacteria]
  Substrates: glucose, fructose
  Proteins: Q04GK1 - Phosphotransferase system, mannose/fructose-specific component IIA - Oenococcus oeni; Q04GK0 - Mannose-specific PTS system component IIC - Oenococcus oeni; Q04GJ9 - PTS system IID component, Man family - Oenococcus oeni
  PMIDs: 17030793
  Pfam: PF03610, PF03830, PF03609, PF03613

4.A.6.1.11  Mannose enzyme II complex, IIAB, IIC, IID. IIC/IID serve allows entry of some bacteriocins including pediocin (class IIa), lactococcin A and lactococcin Z (class IIc) (Kjos et al., 2011; Daba et al. 2018). Transports and phosphorylates Glucose, Mannose and Glucosamine. The IID component is the probably receptor for several bacteriocins, subclass IIa bacteriocins (pediocin-like; pediocins) and subclass IId ones - lactococcin A (LcnA), lactococcin B (LcnB), garvicin Q (GarQ), and garvicins A, B and C (GarA-C) (Tymoszewska et al. 2018). Individual amino acids localized mostly in the sugar channel-forming transmembrane parts of subunit IIC or in the extracellular parts of IID likely are involved in the interaction with each bacteriocin, and these have been specified (Tymoszewska et al. 2018).
  Example: IIAB, IIC, and IID of Lactococcus lactis IIAB (D2BKY7) IIC (D2BKY8) IID (D2BKY9) [Firmicutes]
  Substrates: mannose
  Proteins: D2BKY7 - Mannose-specificPTS system, IIAB component - Lactococcus lactis subsp. lactis (strain KF147); D2BKY8 - Mannose-specific PTS system, IIC component - Lactococcus lactis; D2BKY9 - Mannose-specific PTS system, IID component - Lactococcus lactis
  PMIDs: 18039825, 20348266
  Pfam: PF03610, PF03830, PF03609, PF03613

4.A.6.1.12  Putative Hexose Enzyme II complex, IIABCD
  Example: IID [Proteobacteria, IIABCD of Myxococcus xanthus, IIA, IIB, IIC]
  Substrates: hexose
  Proteins: MXAN_RS31650 (Q1CY69) - PTS system, mannose/fructose/sorbose family, IID component - Myxococcus xanthus (strain DK 1622) - 7 TMS; MXAN_RS31655 (Q1CY68) - Putative PTS system, mannose/fructose/sorbose family, IIC component - Myxococcus xanthus (strain DK 1622) - 5 TMS; MXAN_RS31660 (Q1CY67) - PTS system, mannose/fructose/sorbose family, IIB component - Myxococcus xanthus (strain DK 1622); MXAN_RS31665 (Q1CY66) - PTS system, mannose/fructose/sorbose family, IIA component - Myxococcus xanthus (strain DK 1622)

4.A.6.1.13  Fucosyl-α-1,3-N-acetylglucosamine PTS uptake porter, AlfEFG (next to an operon encoding a fucosidase (AlfB) and a transcriptional regulator of the GntR family, AlfR). The fucosidase is specific for this disaccharide which is present in mammalian glycoproteins, glycolipids and milk (Rodríguez-Díaz et al. 2012). Uptake is dependent of AlfF but not on the PTS Enzyme I, suggesting that uptake does not require phosphorylation, consistent with the activity of AlfB as a fucosidase. Only the glucosamine moiety is utilized and the fucose moiety, after hydrolysis, is excreted (Rodríguez-Díaz et al. 2012).
  Example: AlfEFG of Lactobacillus casei. AlfE (IIAB) AlfF (IIC) AlfG (IID) [Firmicutes]
  Substrates: fucosyl group
  Proteins: B3WB09 - Phosphoenolpyruvate-dependent sugar phosphotransferase system EIIAB, probable mannose specific - Lactobacillus casei (strain BL23); B3WB10 - PTS system, IIC component - Lactobacillus casei (strain BL23) - 6 TMS; B3WB11 - PTS system, IID component - Lactobacillus casei (strain BL23) - 6 TMS

4.A.6.1.14  Probable PTS uptake porter (IIA - IID) for disaccharides of glucuronate and N-acetyglucosamine derived from degradation of hyaluronate and chondroitin by hyaluronidase (Marion et al. 2012). The cytoplasmic phosphorylated disaccharide (possibly glucuronyl-N-acetyglucosamine) may be hydrolyzed by the enzyme Ugl.
  Example: Hyaluronate disaccharide porter of Streptococcus pneumoniae [Firmicutes]
  Proteins: Q8DR74 - Phosphotransferase system sugar-specific EII component - Streptococcus pneumoniae (strain ATCC BAA-255 / R6) - 4 TMS; Q8DR75 - Phosphotransferase system sugar-specific EII component - Streptococcus pneumoniae (strain ATCC BAA-255 / R6) - 6 TMS; Q8DR76 - Phosphotransferase system sugar-specific EII component - Streptococcus pneumoniae (strain ATCC BAA-255 / R6); Q8DR78 - Phosphotransferase system sugar-specific EII component - Streptococcus pneumoniae (strain ATCC BAA-255 / R6)

4.A.6.1.15  The mannose PTS Enzymes IIABCD, ManLMN (MptACD). It is the primary inducible sugar transporting system, regulated by ManR, the activity of which is controlled by another mannose-like PTS system (see TC# 4.A.6.1.29) that transports sugars slowly but serves as a glucose sensor that inactivates the ManR activator by a phosphorylation/dephosphorylation mechanism (Aké et al. 2011; Zébré et al. 2015).
  Example: Mannose PTS of Listeria monocytogenes MptA, IIAB, 321 aas (Q7BC72) MptC, IIC, 268 aas (Q7BC71) MptD, IID, 303 aas (Q7BC70)
  Substrates: glucose, mannose
  Proteins: Q7BC72 - EIIMant PTS permease IIAB subunit - Listeria monocytogenes - 1 TMS; Q7BC71 - EIIMant PTS permease IIC subunit - Listeria monocytogenes - 7 TMS; Q7BC70 - EIIMant PTS permease IID subunit - Listeria monocytogenes - 5 TMS

4.A.6.1.16  Constitutively synthesized (at a low level) sensor, MpoABCD, controlling expression of the man operon-encoding the ManLMN (MptACD) transport system (see TC# 4.A.6.1.15). The Mpo system interacts with and phosphorylates ManR, the transcriptional regulator of the man operon (Aké et al. 2011). This system is a mannose PTS system, IIABCDMan or MpoABCD that transports its sugar substrates slowly and serves as a glucose (sugar substrate) sensor to regulate the activity of ManR by a phosphorylation/dephosphorylation mechanism. MptACD (TC# 4.A.6.1.15) is the primary inducible sugar transport system. ManR is an activator that is inactivated by a phosphorylation/dephosphorylation mechanism (Aké et al. 2011; Zébré et al. 2015).
  Example: MpoABCD of Listeria monocytogenes MpoA (IID) MpoB (IIC) MpoC (IIB) MpoD (IIA) [Firmicutes]
  Substrates: mannose
  Proteins: lmo0784 (Q8Y8V8) - Lmo0784 protein - Listeria monocytogenes serovar 1/2a (strain ATCC BAA-679 / EGD-e); lmo0783 (Q8Y8V9) - Lmo0783 protein - Listeria monocytogenes serovar 1/2a (strain ATCC BAA-679 / EGD-e) - 1 TMS; lmo0782 (Q8Y8W0) - Lmo0782 protein - Listeria monocytogenes serovar 1/2a (strain ATCC BAA-679 / EGD-e) - 8 TMS; lmo0781 (Q8Y8W1) - Lmo0781 protein - Listeria monocytogenes serovar 1/2a (strain ATCC BAA-679 / EGD-e) - 4 TMS

4.A.6.1.17  D-glucosaminate group translocating uptake porter, DgaABCD (IIA-141 aas, IIB-161 aas, IIC-249 aas, and IID-285 aas, respectively) (Miller et al. 2013). Salmonella enterica subsp. enterica serovar Typhimurium (S. Typhimurium) uses d-glucosaminate (2-amino-2-deoxy-d-gluconic acid) as a carbon and nitrogen source via DgaABCD (d-glucosaminate PTS permease components EIIA, EIIB, EIIC, and EIID). Two other genes in the dga operon (dgaE and dgaF) are required for wild-type growth with d-glucosaminate. Transcription of dgaABCDEF is dependent on RpoN (σ54) and an RpoN-dependent activator gene, dgaR. Introduction of a plasmid bearing dgaABCDEF under the control of the lac promoter into E. coli strains allowed them to grow on minimal medium containing d-glucosaminate. d-Glucosaminate is transported and phosphorylated at the C-6 position by DgaABCD. DgaE converts the resulting d-glucosaminate-6-phosphate to 2-keto-3-deoxygluconate 6-phosphate (KDGP), which is subsequently cleaved by the aldolase DgaF to form glyceraldehyde-3-phosphate and pyruvate. DgaF catalyzes the same reaction as that catalyzed by Eda, a KDGP aldolase in the Entner-Doudoroff pathway, and the two enzymes can substitute for each other in their respective pathways. Orthologs of the dga genes are largely restricted to certain enteric bacteria and a few Firmicutes (Miller et al. 2013).
  Example: DgaABCD of Samonella enterica Typhimurium [Proteobacteria]
  Substrates: 2-amino-2-deoxy-D-gluconic acid
  Proteins: D0ZLR6 - Putative phosphotransferase system enzyme IIB - Salmonella typhimurium (strain 14028s / SGSC 2262); D0ZLR5 - Putative phosphotransferase system enzyme IIC - Salmonella typhimurium (strain 14028s / SGSC 2262) - 6 TMS; D0ZLR4 - Putative phosphotransferase system enzyme II - Salmonella typhimurium (strain 14028s / SGSC 2262) - 5 TMS; D0ZLR7 - Putative phosphotransferase system enzyme IIA - Salmonella typhimurium (strain 14028s / SGSC 2262)

4.A.6.1.18  Uptake porter/group translocator of galacto N-biose (Gal-β-1,3-GalNAc: galactose linked β-1,3 to N-acetylgalactosamine), lacto N-biose (Gal-β-1,3-GlcNAc: galactose linked β-1,3 to N-acetylglucosamine), and D-N-acetylgalactosamine (Bidart et al. 2014). The system is designated the GnbABCD system where GnbA = IIA, GnbB = IIB, GnbC = IIC, and GnbD = IID of the mannose-type PTS Enzyme II complex. These disaccaride substrates are human milk oligosaccharides and glycoconjugates (Bidart et al. 2014).
  Example: GnbABCD of Lactobacillus casei GnbA, IIA, 126 aas GnbB. IIB, 160 aas GnbC, IIC, 305 aas GnbD, IID, 273 aas [Firmicutes]
  Substrates: beta-D-Galp-(1->3)-D-GlcpNAc, N-acetylgalactosamine
  Proteins: B3W757 - Phosphotransferase system sugar-specific EII component - Lactobacillus casei (strain BL23); B3W754 - Phosphotransferase system sugar-specific EIIB component - Lactobacillus casei (strain BL23); B3W755 - Phosphotransferase system sugar-specific EIIC component - Lacticaseibacillus casei; B3W756 - Phosphotransferase system sugar-specific EIID component - Lactobacillus casei (strain BL23) - 6 TMS

4.A.6.1.19  PTS uptake system for glucoselysine and fructoselysine, GfrABCD (Miller et al. 2015). Two glycases, GfrE and GfrF, are requred for the utilization of these two compounds for growth, respectively, and GfrF was shown to hydrolyze fructoselysine-6-P to lysine and fructose-6-P. Expression of the operon, gfrABCDEF, is regulated by a transcriptional activator, GfrR and sigma factor RpoN (Miller et al. 2015). GfrD affects proteolytic processing, a necessary but insufficient step for CadC activation, rendering CadC able to activate target genes involved in lysine metabolism (Lee et al. 2013).
  Example: GfrABCD of Salmonella typhimurium GfrA, IIA, 140 aas GfrB, IIB, 153 aas GfrC, IIC, 259 aas GfrD, IID, 278 aas
  Substrates: fructosyllysine(1+)
  Proteins: V7IHL6 - PTS system fructose IIA component - Salmonella enterica subsp. enterica serovar Cubana str. 76814; V7IFY8 - PTS system sorbose subfamily IIB component - Salmonella enterica subsp. enterica serovar Cubana str. 76814; V7RE14 - PTS sugar transporter - Salmonella enterica subsp. enterica serovar Give var. 15 str. CFSAN004343 - 6 TMS; V7RGM6 - PTS mannose transporter subunit IID - Salmonella enterica subsp. enterica serovar Typhimurium

4.A.6.1.20  Putative sorbose PTS Enzyme II complex, IIA, IIB, IIC and IID. The IIC protein is of 230 aas with 6 - 8 putative TMSs. The genes encoding IIC and IID are in an operon with an Enzyme I (TC# 8.A.7.1.5) and an HPr (TC# 8.A.8.1.5).
  Example: IIC/D of Caldithrix abyssi
  Substrates: mannose, fructose, sorbose
  Proteins: H1XXZ2 - Phosphotransferase system PTS sorbose-specific IIC subunit - Caldithrix abyssi DSM 13497 - 7 TMS; H1XXZ1 - PTS system mannose/fructose/sorbose family IID component - Caldithrix abyssi DSM 13497 - 6 TMS; H1XUM6 - PTS system fructose subfamily IIA component - Caldithrix abyssi DSM 13497 - 2 TMS; H1XUM7 - PTS system sorbose subfamily IIB component - Caldithrix abyssi DSM 13497

4.A.6.1.21  Putative Mannose Enzyme II complex including IIA, IIB, IIC and IID; IIC has 231 aas and 6 TMSs.
  Example: Mannose Enzyme II complex of Desulfuromonas acetoxidans
  Substrates: mannose
  Proteins: Q1K316 - Phosphotransferase system mannose/fructose/N-acetylgalactosamine-specific component IIC-like - Desulfuromonas acetoxidans DSM 684 - 6 TMS; Q1K314 - PTS system fructose subfamily IIA component - Desulfuromonas acetoxidans DSM 684; Q1K315 - PTS system sorbose subfamily IIB component - Desulfuromonas acetoxidans DSM 684; Q1K317 - PTS system mannose/fructose/sorbose family IID component - Desulfuromonas acetoxidans DSM 684 - 6 TMS

4.A.6.1.22  PTS Mannose-like Enzyme II complex. IIC, 257 aas and 6 TMSs. Hits 4.A.6.2.1, 3.1 and 4.1 with scores of e-6 - e-12.
  Example: PTS EII complex of Peptoclostridium difficile
  Substrates: mannose
  Protein: T4NBW3 - PTS system sorbose-specific iic component family protein - Peptoclostridium difficile P28 - 6 TMS

4.A.6.1.23  Putative Enzyme II complex consisting of IIA, IIB, IIC and IID; IIC has 240 aas and 6 putative TMSs.
  Example: Putative EII complex of Gemmatimonas aurantiaca
  Substrates: UDP-sugar
  Proteins: C1A8G2 - Putative phosphotransferase system enzyme IIC component - Gemmatimonas aurantiaca (strain T-27 / DSM 14586 / JCM 11422 / NBRC 100505) - 6 TMS; C1A8G1 - Phosphotransferase system enzyme IIB component - Gemmatimonas aurantiaca (strain T-27 / DSM 14586 / JCM 11422 / NBRC 100505); C1A8G0 - Phosphotransferase system enzyme IIA component - Gemmatimonas aurantiaca (strain T-27 / DSM 14586 / JCM 11422 / NBRC 100505); C1A8G3 - Phosphotransferase system enzyme IID component - Gemmatimonas aurantiaca (strain T-27 / DSM 14586 / JCM 11422 / NBRC 100505) - 7 TMS

4.A.6.1.24  Mannose (Man)-type PTS with IIA (129 aas), IIB (167 aas) and IICD (534 aas). The Enzyme I and HPr proteins of this system are 8.A.7.1.6 and 8.A.8.1.6, respectively. The IICD protein appears to have 8 TMSs in the IIC domain and 5 TMSs in the IID domain.
  Example: Mannose PTS (IIA, IIB, and IICD) of Thermofilum pendens IIA of 129 aas IIB of 167 aas IICD of 534 aas
  Substrates: mannose
  Proteins: A1RZ67 - PTS system fructose subfamily IIA component - Thermofilum pendens (strain Hrk 5); TPEN_RS05645 (A1RZ66) - PTS system sorbose subfamily IIB component - Thermofilum pendens (strain Hrk 5); TPEN_RS05660 (A1RZ69) - PTS system mannose/fructose/sorbose family IID component - Thermofilum pendens (strain Hrk 5) - 13 TMS

4.A.6.1.25  D-ribitol (D-aldonitol) (a pentitol) PTS Enzyme II complex RtlABCD (Bourand et al. 2013).
  Example: RtlABCD of Lactobacillus casei
  Substrates: ribitol
  Proteins: CAQ67972.1 - Lacticaseibacillus casei; CAQ67971.1 - Putative phosphotransferase system enzyme II - Lactobacillus casei BL23 - 5 TMS; CAQ67973.1 - AhaB protein (Fragment) - Lactobacillus casei BL23; CAQ67974.1 - PTS system, mannose-specific IIAB component - Lactobacillus casei BL23

4.A.6.1.26  L-Sorbose PTS enzyme II complex, SorABCD (enzymes IIABCD, respectively (Yebra et al. 2000)). Two operons, encoding the strcutural genes (one homologous to D-glucitol-6-P dehydrogenase) as well as the regulatory genes, are induced by growth on L-sorbose.
  Example: SorABCD of Lactobacillus casei SorA, 164 aas SorB, 138 aas SorC, 277 aas SorD, 282 aas
  Substrates: L-sorbopyranose
  Proteins: sorA (Q9RGG5) - PTS system sorbose-specific EIIA component - Lacticaseibacillus casei (Lactobacillus casei); sorB (Q9RGG4) - PTS system sorbose-specific EIIB component - Lacticaseibacillus casei (Lactobacillus casei) - Cytoplasm; sorC (Q9RGG3) - PTS system sorbose-specific EIIC component - Lacticaseibacillus casei (Lactobacillus casei) - 7 TMS - Cell membrane / Multi-pass membrane protein; sorD (Q9RGG2) - PTS system sorbose-specific EIID component - Lacticaseibacillus casei (Lactobacillus casei) - 6 TMS - Cell membrane / Multi-pass membrane protein

4.A.6.1.27  The Mannose Enzyme IIA/IIB/IIC-IID proteins of the PTS in which the two domains of IIC and IID are fused in a single polypeptide chain, but the IIA and IIB domains are separate proteins (Navdaeva et al. 2011).
  Example: Mannose transport system of Caldanaerobacter subterraneus subsp. tengcongensis (Thermoanaerobacter tengcongensis) IIA, 136 aas (Q8RD55) IIB, 167 aas (Q8RD54) IIC-IID, 554 aas (Q8RD53)
  Substrates: 2-amino-2-deoxy-D-glucopyranose, N-acetyl-D-glucosamine, N-acetyl-D-mannosamine, 2-deoxy-D-glucose, D-glucopyranose, D-mannopyranose, keto-D-fructose
  Proteins: Q8RD53 - Mannose-specific PTS enzyme IID - Caldanaerobacter subterraneus subsp. tengcongensis; Q8RD55 - Phosphotransferase system, mannose/fructose-specific component IIA - Caldanaerobacter subterraneus subsp. tengcongensis (strain DSM 15242 / JCM 11007 / NBRC 100824 / MB4) - 2 TMS; Q8RD54 - Phosphotransferase system, mannose/fructose/N-acetylgalactosamine-specific component IIB - Caldanaerobacter subterraneus subsp. tengcongensis (strain DSM 15242 / JCM 11007 / NBRC 100824 / MB4)
  Structures: 3LFJ, 3LFH, 5IM4

4.A.6.1.28  
  Substrates: 2-amino-2-deoxy-D-glucopyranose, N-acetyl-beta-D-glucosamine, N-acetyl-D-mannosamine, D-glucopyranose, D-mannopyranose, keto-D-fructose

4.A.6.1.29  Mannose PTS system, IIABCDMan or MpoABCD that transports its sugar substrates slowly and serves as a glucose sensor to regulate the activity of ManR by a phosphorylation/dephosphorylation mechanism. The mannose PTS Enzymes, ManLMN (MptACD), is regulated by ManR. MptACD is the primary inducible sugar transporting system. ManR is regulated by MpoABCD which transports sugars slowly and serves as a glucose (sugar) sensor that inactivates the ManR activator by a phosphorylation/dephosphorylation mechanism (Aké et al. 2011; Zébré et al. 2015).
  Example: MpoABCD of Listeria monocytogenes
  Substrates: glucosamine, N-acetyl-beta-D-glucosamine, N-acetyl-D-mannosamine, glucose, D-mannopyranose, fructose
  Proteins: lmo0784 (Q8Y8V8) - Lmo0784 protein - Listeria monocytogenes serovar 1/2a (strain ATCC BAA-679 / EGD-e); lmo0411 (Q8Y9V9) - Lmo0411 protein - Listeria monocytogenes serovar 1/2a (strain ATCC BAA-679 / EGD-e); lmo0782 (Q8Y8W0) - Lmo0782 protein - Listeria monocytogenes serovar 1/2a (strain ATCC BAA-679 / EGD-e) - 8 TMS; lmo0781 (Q8Y8W1) - Lmo0781 protein - Listeria monocytogenes serovar 1/2a (strain ATCC BAA-679 / EGD-e) - 4 TMS

4.A.6.2.1  Uncharacterized PTS Enzyme II complex with a putative IIC protein of 225 aas and 6 TMSs in a 3 + 3 arrangement. The IIA, IIB and IIC components are encoded adjacent to each other in a single operon.
  Example: UP of Desulfovibrio hydrothermalis
  Proteins: L0RBX2 - Uncharacterized protein - Desulfovibrio hydrothermalis AM13 = DSM 14728 - 6 TMS; Q72BK3 - PTS system, IIA component - Desulfovibrio vulgaris (strain Hildenborough / ATCC 29579 / NCIMB 8303); Q72BK2 - PTS system, IIB component - Desulfovibrio vulgaris (strain Hildenborough / ATCC 29579 / NCIMB 8303); L0R9B7 - PTS system mannose/fructose/sorbose family IID component - Desulfovibrio hydrothermalis AM13 = DSM 14728 - 6 TMS

4.A.6.2.2  Putative Mannose-type PTS Enzyme II complex. IIC has 248 aas and 6 TMSs.
  Example: EII complex of Desulfohalobium retbaense
  Substrates: mannose
  Proteins: C8X382 - Uncharacterized protein - Desulfohalobium retbaense (strain ATCC 49708 / DSM 5692 / JCM 16813 / HR100) - 6 TMS; C8X383 - PTS system sorbose subfamily IIB component - Desulfohalobium retbaense (strain ATCC 49708 / DSM 5692 / JCM 16813 / HR100) - 2 TMS; C8X384 - PTS system fructose subfamily IIA component - Desulfohalobium retbaense (strain ATCC 49708 / DSM 5692 / JCM 16813 / HR100); C8X4S8 - PTS system mannose/fructose/sorbose family IID component - Desulfohalobium retbaense (strain ATCC 49708 / DSM 5692 / JCM 16813 / HR100) - 6 TMS

4.A.6.3.1  Uncharacterized putative Enzyme II complex including IIA, IIB, IIC and IID. The IIC protein is of 227 aas with 6 predicted TMSs.
  Example: Enzyme II complex of Mucispirillum schaedleri
  Proteins: V2PXV0 - Uncharacterized protein - Mucispirillum schaedleri ASF457 - 6 TMS; V2QAC2 - Uncharacterized protein - Mucispirillum schaedleri ASF457; V2Q940 - Uncharacterized protein - Mucispirillum schaedleri ASF457; V2RIC7 - Uncharacterized protein - Mucispirillum schaedleri ASF457 - 6 TMS

4.A.6.4.1  Putative mannose/fructose/sorbose PTS Enzyme IIC of 304 aas with 11 predicted TMSs. No IIA, IIB or IID domain for the mannose/sorbose PTS family was identified in the entire proteome of A. arabaticum.
  Example: Putative PTS Enzyme IIC of Acetohalobium arabaticum
  Substrates: mannose, fructose, sorbose
  Protein: D9QU69 - Phosphotransferase system PTS sorbose-specific IIC subunit - Acetohalobium arabaticum (strain ATCC 49924 / DSM 5501 / Z-7288) - 11 TMS

4.A.6.4.2  Uncharacterized protein of 304 aas and 11 TMSs
  Example: UP of Halobacteroides halobius
  Protein: L0KAG0 - Uncharacterized protein - Halobacteroides halobius (strain ATCC 35273 / DSM 5150 / MD-1) - 11 TMS

4.A.6.5.1  Putative multi-domain sensor signal transduction histidine kinase of 562 aas with 6 N-terminal TMSs.
  Example: Putative sensor kinase with an N-terminal 6 TMS domain resembling PTS Mannose-like IIC proteins of Roseibium sp. TrichSKD4
  Protein: E2CNM3 - Putative multi-sensor signal transduction histidine kinase - Roseibium sp. TrichSKD4 - 6 TMS